Cell type: Phloem, ears
Species: Zea mays
Database: GreenCells
Tissue: ears

Published markers (3):
- Zm00001d034651:  -; https://doi.org/10.1016/j.devcel.2020.12.015
- Zm00001d034653:  -; https://doi.org/10.1016/j.devcel.2020.12.015
- Zm00001d015407:  -; https://doi.org/10.1016/j.devcel.2020.12.015
